Curated chemical-gene interactions, Comparative Toxicogenomics Database
Organism: Homo sapiens

The compound results in decreased activity of protein:
- ACHE (PMID 1494302)

Compound: physostigmine heptyl (MeSH C052450)
